Text mining of the figure suggests these Homo sapiens genes: CXCR4, CXCL12, LPA, VCAM1, IGF1

Caption: The mechanism of bone resorption in bone marrow metastasis. Tumor cells highly express CXCR4, causing their homing to BM by CXCL12/CXCR4 signaling. Metastatic tumor cells in bone release PTHrP, which induces OCL formation and bone resorption. Bone resorption releases the growth factors stored in bone such as TGF-β, IGF-1, PDGF, and FGF. TGF-β increases the expression of PTHrP, IL-1, IL-6, IL-8, IL-11, PGE2, M-CSF, and TNF-α by direct impact on cancer cells. These factors induce OCL formation by increasing RANKL expression on OB cells. RANKL binds to RANK on OCL precursor. The expression CTGF/CCN2 gene is triggered by PTHrP and TGF-β released by tumor cells through PKA-PKC-dependent activation of ERK1/2 pathway. TGF-β also increases jagged-1 expression in tumor cell through the Smad pathway. Cancer cells expressing jagged-1 activate Notch signaling in OB, stimulating the secretion of IL-6, which stimulates tumor cell growth. VCAM-1 is expressed in tumor cells and binds α4β7 and α4β1 integrins on OCL progenitors, causing OCL differentiation. Platelet-derived TGF-β and direct contact between platelets and tumor cells increase invasion and metastasis. platelet-derived lysophosphatidic acid (LPA) induces the release of IL-6 and IL-8 from tumor cells, which eventually leads to osteoclastic activation and bone resorption. Abbreviations: BM, bone marrow; CXCL12, C-X-C motif chemokine 12; CXCR4, C-X-C chemokine receptor 4; TGF-β, transforming growth factor β; LPA, lysophosphatidic acid; PTHrP, parathyroid hormone-related protein; PGE2, prostaglandin E-2; M-CSF, macrophage colony stimulating factor, TNF-α, and tumor necrosis factor α; IGF-1, Insulin-like growth factor; PDGF, platelet-derived growth factor; FGF, fibroblast growth factor; VCAM-1, vascular-endothelial molecule-1; CTGF, connective tissue growth factor; RANKL, receptor activator of nuclear factor-κB ligand; OCL, osteoclast; OB, osteoblast.
Paper: Molecular Regulation of Bone Marrow Metastasis in Prostate and Breast Cancer. Fakher Rahim, et al. Bone Marrow Res. 2014;2014:405920. PMC4134798, F1
Pathway figure: Mechanism of bone resorption in bone marrow metastasis
